Organism: Homo sapiens

Regulation collected from pathway and interaction resources:
- EPHA4 (Ephrin type-A receptor 4) acts on [this gene product] [BioGRID, CellPhoneDB, DIP, HINT, HPRD, IntAct, PhosphoPoint, Ramilowski2015; PMID 9330863, 9484836, 23812375, 33961781, 12383247]
- EPHB3 (Ephrin type-B receptor 3) acts on [this gene product] [CellCall, CellPhoneDB, HPRD, PhosphoPoint, Ramilowski2015; PMID 9484836]
- EPHB4 (Ephrin type-B receptor 4) acts on [this gene product] [CellCall, CellPhoneDB, Ramilowski2015; PMID 9330863]
- Signalling regulators without a cited paper, each acts on [this gene product]: EPHB2 [CellCall, CellPhoneDB, Ramilowski2015, Wang]; EPHB6 [CellCall, CellPhoneDB]
- FOXP3 (Forkhead box protein P3) regulates transcription of [this gene product] [HTRIdb; PMID 20554955]
- MYCN (N-myc proto-oncogene protein) induces transcription of [this gene product] [GEREDB, TRRUST, DoRothEA confidence D; PMID 19885598]
- RBPJ (Recombining binding protein suppressor of hairless) induces transcription of [this gene product] [GOA; PMID 17336907]

Intercellular roles and location: adhesion, cell adhesion, cell surface, cell surface ligand, extracellular, intracellular, ligand, plasma membrane, plasma membrane transmembrane, transmembrane, transmembrane predicted
SignaLink pathways: Receptor tyrosine kinase

Target: EFNB3
Identifier: Q15768
Protein name: Ephrin-B3